tiglyl-CoA (cpd29594) in ModelSEED biochemistry

formula C26H42N7O17P3S, charge 0, mass 849.636

Formed in:
- FAD + 4 H+ + 2-Methylbutyryl-CoA <=> FADH2 + tiglyl-CoA (rxn27498, EC 1.3.99.12)
- 2-Methylbutyryl-CoA + Acceptor <=> Donor-H2 + tiglyl-CoA (rxn27499, EC 1.3.99.12)